Regulator: BID
Type: protein
Organism: Homo sapiens
Identifier: P55957
Protein name: BH3-interacting domain death agonist

Targets:
BID up-regulates the activity of CYCS (indirect). PMID 9727492
BID up-regulates BAK1 by binding. PMID 11175253, PMID 17289999, PMID 12242151
BID up-regulates BAX by binding. PMID 10629050, PMID 12242151, PMID 17289999, PMID 15574335
BID down-regulates the activity of BCL2L1 by binding. PMID 22464442